# 1-Hydroxymethylnaphthalene
KEGG compound C14089
Also called: 1-Naphthalenemethanol

[Properties]
- Formula: C11H10O
- Exact mass: 158.0732
- Mol weight: 158.20

[Reactions]
- 1-Methylnaphthalene + Oxygen + NADH + H+ <=> 1-Hydroxymethylnaphthalene + NAD+ + H2O (R06916, EC 1.14.13.-)
- 1-Hydroxymethylnaphthalene + NAD+ <=> 1-Naphthaldehyde + NADH + H+ (R06917, EC 1.1.1.1)

[Pathways]
- Naphthalene degradation (map00626)
- Microbial metabolism in diverse environments (map01120)
- Degradation of aromatic compounds (map01220)

[Cross-references]
- CAS: 4780-79-4
- PubChem: 854325
- ChEBI: 38137
- NIKKAJI: J215A
